# Pateclizumab (USAN)
KEGG drug D10187

[Properties]
  Formula: C6436H9910N1710O2004S44
  Exact mass: 144625.3826
  Mol weight: 144714.74
  Type: Peptide Monoclonal antibody
  Sequence: (Heavy chain) EVQLVESGGG LVQPGGSLRL SCAASGYTFT SYVIHWVRQA PGKGLEWVGY NNPYNAGTNY NEKFKGRFTI SSDKSKNTAY LQMNSLRAED TAVYYCSRPT MLPWFAYWGQ GTLVTVSSAS TKGPSVFPLA PSSKSTSGGT AALGCLVKDY FPEPVTVSWN SGALTSGVHT FPAVLQSSGL YSLSSVVTVP SSSLGTQTYI CNVNHKPSNT KVDKKVEPKS CDKTHTCPPC PAPELLGGPS VFLFPPKPKD TLMISRTPEV TCVVVDVSHE DPEVKFNWYV DGVEVHNAKT KPREEQYNST YRVVSVLTVL HQDWLNGKEY KCKVSNKALP APIEKTISKA KGQPREPQVY TLPPSREEMT KNQVSLTCLV KGFYPSDIAV EWESNGQPEN NYKTTPPVLD SDGSFFLYSK LTVDKSRWQQ GNVFSCSVMH EALHNHYTQK SLSLSPG (Light chain) DIQMTQSPSS LSASVGDRVT ITCRASQAVS SAVAWYQQKP GKAPKLLIYS ASHRYTGVPS RFSGSGSGTD FTLTISSLQP EDFATYYCQE SYSTPWTFGQ GTKVEIKRTV AAPSVFIFPP SDEQLKSGTA SVVCLLNNFY PREAKVQWKV DNALQSGNSQ ESVTEQDSKD STYSLSSTLT LSKADYEKHK VYACEVTHQG LSSPVTKSFN RGEC (Disulfide bridge: H22-H96, H145-H201, H221-L214, H227-H'227, H230-H'230, H262-H322, H368-H426, H'22-H'96, H'145-H'201, H'221-L'214, H'262-H'322, H'368-H'426, L23-L88, L134-L194, L'23-L'88, L'134-L'194)

[Efficacy]
  Immunosuppressant, Anti-lymphotoxin alpha antibody

[Targets]
  LTA (TNFB, TNFSF1)

[Pathways of the targets]
  Cytokine-cytokine receptor interaction (hsa04060)

[Interactions]
  Drug interaction

[Class]
  Anti-inflammatory
  DG01985  Disease modifying anti-rheumatic drug (DMARD)
  DG01936  TNF inhibitor

[Classification]
  Drug groups > Anti-inflammatory > DG01985  Disease modifying anti-rheumatic drug (DMARD) > DG01936  TNF inhibitor
  Target-based classification of drugs > Cytokines and receptors > Cytokines > Tumor necrosis factors > LTA (TNFB, TNFSF1)

[Comment]
  Immune diseases and disorders

[Cross-references]
  CAS: 1202526-59-7
  PubChem: 135626905
